# 2,4-Diamino-6-hydroxylaminotoluene
KEGG compound C16399

Properties:
  Formula: C7H11N3O
  Exact mass: 153.0902
  Mol weight: 153.18

Reactions:
  2,4-Diamino-6-nitrotoluene <=> 2,4-Diamino-6-hydroxylaminotoluene (R08034, EC 1.12.99.6, 1.2.7.1)
  2,4-Diamino-6-hydroxylaminotoluene <=> 2,4,6-Triaminotoluene (R08035, EC 1.8.1.22)

Pathways:
  Nitrotoluene degradation (map00633)
  Microbial metabolism in diverse environments (map01120)

Cross-references:
  PubChem: 47205697
  NIKKAJI: J1.347.981J
